Amino acid transport and metabolism
Bacteria and Archaea, COG database 2024

Orthologous groups:
- ArgC: N-acetyl-gamma-glutamylphosphate reductase (COG0002)
- PepP: Xaa-Pro aminopeptidase (COG0006)
- SpeB: Arginase/agmatinase family enzyme (COG0010)
- ProA: Gamma-glutamyl phosphate reductase (COG0014)
- LysA: Diaminopimelate decarboxylase (COG0019)
- IlvB: Acetolactate synthase large subunit or other thiamine pyrophosphate-requiring enzyme (COG0028)
- CysK: Cysteine synthase (COG0031)
- HisG: ATP phosphoribosyltransferase (COG0040)
- IlvC: Ketol-acid reductoisomerase (COG0059)
- LeuC: Homoaconitase/3-isopropylmalate dehydratase large subunit (COG0065)
- LeuD: 3-isopropylmalate dehydratase small subunit (COG0066)
- GltB1: Glutamate synthase domain 1 (COG0067)
- GltB2: Glutamate synthase domain 2 (COG0069)
- GltB3: Glutamate synthase domain 3 (COG0070)
- PucG: Archaeal aspartate aminotransferase or a related aminotransferase, includes purine catabolism protein PucG (COG0075)
- GadA: Glutamate or tyrosine decarboxylase or a related PLP-dependent protein (COG0076)
- PheA2: Prephenate dehydratase (decarboxylase) (COG0077)
- ArgF: Ornithine carbamoyltransferase (COG0078)
- HisC: Histidinol-phosphate/aromatic aminotransferase or cobyric acid decarboxylase (COG0079)
- AroC: Chorismate synthase (COG0082)
- ThrB: Homoserine kinase (COG0083)
- HisA: Phosphoribosylformimino-5-aminoimidazole carboxamide ribonucleotide (ProFAR) isomerase (COG0106)
- HisF: Imidazole glycerol phosphate synthase subunit HisF (COG0107)
- GlyA: Glycine/serine hydroxymethyltransferase (COG0112)
- IlvE: Branched-chain amino acid aminotransferase/4-amino-4-deoxychorismate lyase (COG0115)
- HisH: Imidazoleglycerol phosphate synthase glutamine amidotransferase subunit HisH (COG0118)
- LeuA: Isopropylmalate/homocitrate/citramalate synthases (COG0119)
- AroA: 5-enolpyruvylshikimate-3-phosphate synthase (COG0128)
- IlvD: Dihydroxyacid dehydratase/phosphogluconate dehydratase (COG0129)
- HisB2: Imidazoleglycerol phosphate dehydratase HisB (COG0131)
- TrpB: Tryptophan synthase beta chain (COG0133)
- TrpC: Indole-3-glycerol phosphate synthase (COG0134)
- TrpF: Phosphoribosylanthranilate isomerase (COG0135)
- Asd: Aspartate-semialdehyde dehydrogenase (COG0136)
- ArgG: Argininosuccinate synthase (COG0137)
- HisI1: Phosphoribosyl-AMP cyclohydrolase (COG0139)
- HisI2: Phosphoribosyl-ATP pyrophosphohydrolase (COG0140)
- HisD: Histidinol dehydrogenase (COG0141)
- HyuA: N-methylhydantoinase A/oxoprolinase/acetone carboxylase, beta subunit (COG0145)
- HyuB: N-methylhydantoinase B/oxoprolinase/acetone carboxylase, alpha subunit (COG0146)
- TrpE: Anthranilate/para-aminobenzoate synthases component I (COG0147)
- TrpA: Tryptophan synthase alpha chain (COG0159)
- ArgD: Acetylornithine aminotransferase/4-aminobutyrate aminotransferase/amino acid racemase (COG0160)
- ArgH: Argininosuccinate lyase (COG0165)
- AroE: Shikimate 5-dehydrogenase (COG0169)
- GlnA: Glutamine synthetase (COG0174)
- CysH: Phosphoadenylyl sulfate (PAPS) reductase/FAD synthetase or related enzyme (COG0175)
- MtnA: 5-methylthioribose/5-deoxyribulose 1-phosphate isomerase (methionine salvage pathway), a paralog of eIF-2B alpha subunit (COG0182)
- LysX: Glutathione synthase, LysX or RimK-type ligase, ATP-grasp superfamily (COG0189)
- AraD: 5-methylthioribulose/5-deoxyribulose/Fuculose 1-phosphate aldolase (methionine salvage, sugar degradation) (COG0235)
- HisB1/GmhB: Histidinol phosphatase/D-glycero-mannoheptose bisphosphatephosphatase, HAD superfamily (COG0241)
- DapF: Diaminopimelate epimerase (COG0253)
- PepB: Leucyl aminopeptidase (COG0260)
- ProB: Glutamate 5-kinase (COG0263)
- TyrA: Prephenate dehydrogenase (COG0287)
- DapB: 4-hydroxy-tetrahydrodipicolinate reductase (COG0289)
- PepN: Aminopeptidase N, contains DUF3458 domain (COG0308)
- DapA: 4-hydroxy-tetrahydrodipicolinate synthase/N-acetylneuraminate lyase (COG0329)
- GdhA: Glutamate dehydrogenase/leucine dehydrogenase (COG0334)
- AroB: 3-dehydroquinate synthetase (COG0337)
- ProC: Pyrroline-5-carboxylate reductase (COG0345)
- AsnB: Asparagine synthetase B (glutamine-hydrolyzing) (COG0367)
- GcvP1: Glycine cleavage system protein P (pyridoxal-binding), N-terminal domain (COG0403)
- GcvT: Glycine cleavage system protein T (aminomethyltransferase) (COG0404)
- Ggt: Gamma-glutamyltranspeptidase (COG0405)
- LivF: ABC-type branched-chain amino acid transport system, ATPase component LivF (COG0410)
- LivG: ABC-type branched-chain amino acid transport system, ATPase component LivG (COG0411)
- SpeE: Spermidine synthase (polyamine aminopropyltransferase) (COG0421)
- AspB: Aspartate/methionine/tyrosine aminotransferase (COG0436)
- IlvH: Acetolactate synthase, small subunit (COG0440)
- DppD: ABC-type dipeptide/oligopeptide/nickel transport system, ATPase component (COG0444)
- CarB: Carbamoylphosphate synthase large subunit (COG0458)
- ThrA: Homoserine dehydrogenase (COG0460)
- PrsA: Phosphoribosylpyrophosphate synthetase (COG0462)
- GltD: NADPH-dependent glutamate synthase beta chain or related oxidoreductase (COG0493)
- ThrC: Threonine synthase (COG0498)
- CarA: Carbamoylphosphate synthase small subunit (COG0505)
- PutA: Proline dehydrogenase (COG0506)
- GcvH: Glycine cleavage system protein H (lipoate-binding) (COG0509)
- PabA: Anthranilate/para-aminobenzoate synthase component II (glutamine amidotransferase) (COG0512)
- CsdA: Selenocysteine lyase/Cysteine desulfurase (COG0520)
- MetL1: Aspartate kinase (COG0527)
- PotE: Serine and glutamate transporter AimA/YbeC, amino acid:H+ symporter family (COG0531)
- TrpD: Anthranilate phosphoribosyltransferase, glycosyltransferase domain (COG0547)
- ArgB: N-acetylglutamate kinase (COG0548)
- ArcC: Carbamate kinase (COG0549)
- LivH: Branched-chain amino acid ABC-type transport system, permease component (COG0559)
- SerB: Phosphoserine phosphatase (COG0560)
- PutP: Na+/proline symporter (COG0591)
- DppB: ABC-type dipeptide/oligopeptide/nickel transport system, permease component (COG0601)
- MetE: Methionine synthase II (cobalamin-independent) (COG0620)
- ArgE: Acetylornithine deacetylase/Succinyl-diaminopimelate desuccinylase or related deacylase (COG0624)
- MetC: Cystathionine beta-lyase/cystathionine gamma-synthase (COG0626)
- MetH1: Methionine synthase I (cobalamin-dependent), methyltransferase domain (COG0646)
- DadA: Glycine/D-amino acid oxidase (deaminating) (COG0665)
- LivK: ABC-type branched-chain amino acid transport system, periplasmic component (COG0683)
- MetF: 5,10-methylenetetrahydrofolate reductase (COG0685)
- Ald: Alanine dehydrogenase (includes sporulation protein SpoVN) (COG0686)
- PotD: Spermidine/putrescine-binding periplasmic protein (COG0687)
- EamA: Amino acid export permease, drug/metabolite transporter (DMT) superfamily (COG0697)
- AroK: Shikimate kinase (COG0703)
- SelD: Selenophosphate synthase (COG0709)
- AroD: 3-dehydroquinate dehydratase, type I (COG0710)
- AroG1: 3-deoxy-D-arabino-heptulosonate 7-phosphate (DAHP) synthase (COG0722)
- DdpA: ABC-type transport system, periplasmic component (COG0747)
- Gsp: Glutathionylspermidine synthase, CHAP domain (COG0754)
- AroQ: 3-dehydroquinate dehydratase, type II (COG0757)
- HisM: ABC-type amino acid transport system, permease component (COG0765)
- GltS: Na+/glutamate symporter (COG0786)
- UreC: Urease alpha subunit (COG0804)
- SdaC: Amino acid permease (COG0814)
- UreA: Urease gamma subunit (COG0831)
- UreB: Urease beta subunit (COG0832)
- LysP: Amino acid permease (COG0833)
- HisJ: ABC-type amino acid transport/signal transduction system, periplasmic component/domain (COG0834)
- GcvP2: Glycine cleavage system protein P (pyridoxal-binding), C-terminal domain (COG1003)
- AspA: Aspartate ammonia-lyase (COG1027)
- CysE: Serine acetyltransferase (COG1045)
- Tdh: Threonine dehydrogenase or related Zn-dependent dehydrogenase (COG1063)
- NifS: Cysteine desulfurase/Cysteine sulfinate desulfinase IscS or related enzyme, NifS family (COG1104)
- AnsP: L-asparagine transporter or related permease (COG1113)
- BrnQ: Branched-chain amino acid permease (COG1114)
- AlsT: Na+/alanine symporter (COG1115)
- DppF: ABC-type dipeptide/oligopeptide/nickel transport system, ATPase component (COG1124)
- OpuBA: ABC-type proline/glycine betaine transport system, ATPase component (COG1125)
- GlnQ: ABC-type polar amino acid transport system, ATPase component (COG1126)
- AbcC: ABC-type methionine transport system, ATPase component (COG1135)
- PepF: Oligoendopeptidase F (COG1164)
- SpeA: Arginine decarboxylase (spermidine biosynthesis) (COG1166)
- MalY: Bifunctional PLP-dependent enzyme with beta-cystathionase and maltose regulon repressor activities (COG1168)
- IlvA: Threonine deaminase (COG1171)
- DppC: ABC-type dipeptide/oligopeptide/nickel transport system, permease component (COG1173)
- OpuBB: ABC-type proline/glycine betaine transport system, permease component (COG1174)
- PotB: ABC-type spermidine/putrescine transport system, permease component I (COG1176)
- PotC: ABC-type spermidine/putrescine transport system, permease component II (COG1177)
- YobN: Monoamine oxidase (COG1231)
- ArgA: N-acetylglutamate synthase or related acetyltransferase, GNAT family (COG1246)
- MnaT: L-amino acid N-acyltransferase MnaT (COG1247)
- ArgO: Arginine exporter protein ArgO (COG1279)
- RhtB: Threonine/homoserine/homoserine lactone efflux protein (COG1280)
- AzlC: Predicted branched-chain amino acid permease (azaleucine resistance) (COG1296)
- Predicted alternative tryptophan synthase beta-subunit (paralog of TrpB) (COG1350)
- LAP4: Aspartyl aminopeptidase (COG1362)
- FrvX: Putative aminopeptidase FrvX (COG1363)
- ArgJ: Bifunctional glutamate N-acetyltransferase (ornithine transacetylase) ArgJ (COG1364)
- HIS2: Histidinol phosphatase or related hydrolase of the PHP family (COG1387)
- MetH2: Methionine synthase I, cobalamin-binding domain (COG1410)
- IaaA: Isoaspartyl peptidase or L-asparaginase, Ntn-hydrolase superfamily (COG1446)
- TyrB: Aspartate/aromatic aminotransferase (COG1448)
- AroB2: 3-dehydroquinate synthase, class II (COG1465)
- PreP: Prolyl endopeptidase PreP, S9A serine peptidase family (COG1505)
- DAP2: Dipeptidyl aminopeptidase/acylaminoacyl peptidase (COG1506)
- PxpA: 5-oxoprolinase subunit A (COG1540)
- SpeD: S-adenosylmethionine decarboxylase (COG1586)
- PheA: Chorismate mutase (COG1605)
- AroK2: Archaeal shikimate kinase (COG1685)
- AzlD: Branched-chain amino acid transport protein AzlD (COG1687)
- AspD: L-aspartate dehydrogenase, NAD(P)-dependent (COG1712)
- Lys9: Saccharopine dehydrogenase, NADP-dependent (COG1748)
- SdaA: L-serine deaminase (COG1760)
- PtrB: Protease II (COG1770)
- HgdB: Benzoyl-CoA reductase/2-hydroxyglutaryl-CoA dehydratase subunit, BcrC/BadD/HgdB (COG1775)
- Adi1: Acireductone dioxygenase (methionine salvage), cupin superfamily (COG1791)
- TcyP: L-cystine transporter TcyP, sodium:dicarboxylate symporter family (COG1823)
- DdaH: N-Dimethylarginine dimethylaminohydrolase (COG1834)
- Kynurenine formamidase (COG1878)
- MetA: Homoserine O-succinyltransferase (COG1897)
- HcyBio: Sulfur incorporation enzyme MA1821 (anaerobic homocysteine biosynthesis), HcyBio/DUF39 family (COG1900)
- PdaD: Pyruvoyl-dependent arginine decarboxylase (COG1945)
- LdcC: Arginine/lysine/ornithine decarboxylase (COG1982)
- PxpC: 5-oxoprolinase subunit C/Allophanate hydrolase subunit 2 (COG1984)
- GLY1: Threonine aldolase (COG2008)
- MetP: ABC-type methionine transport system, permease component (COG2011)
- MET2: Homoserine O-acetyltransferase (COG2021)
- MHT1: Homocysteine/selenocysteine methylase (S-methylmethionine-dependent) (COG2040)
- PxpB: 5-oxoprolinase subunit B/Allophanate hydrolase subunit 1 (COG2049)
- YuiF: Predicted histidine transporter YuiF, NhaC family (COG2056)
- GlsA: Glutaminase (COG2066)
- PuuD: Gamma-glutamyl-gamma-aminobutyrate hydrolase PuuD (putrescine degradation), contains GATase1-like domain (COG2071)
- MarC: Small neutral amino acid transporter SnatA, MarC family (COG2095)
- YtfP: Predicted gamma-glutamylamine cyclotransferase YtfP, GGCT/AIG2-like family (COG2105)
- ProX: ABC-type proline/glycine betaine transport system, periplasmic component (COG2113)
- DapD: Tetrahydrodipicolinate N-succinyltransferase (COG2171)
- PepD2: Di- or tripeptidase (COG2195)
- PylC: Pyrrolysine biosynthesis ligase PylC and related enzymes, ATP-grasp superfamily (COG2232)
- ArcA: Arginine deiminase (COG2235)
- AmpS: Leucyl aminopeptidase (aminopeptidase T) (COG2309)
- DppA: D-aminopeptidase (COG2362)
- OCDMu: Ornithine cyclodeaminase/archaeal alanine dehydrogenase, mu-crystallin family (COG2423)
- LysO: Lysine export protein LysO/YbjE, DUF340 family (COG2431)
- AsnA: Asparagine synthetase A (COG2502)
- Acd: 1-aminocyclopropane-1-carboxylate deaminase/D-cysteine desulfhydrase, PLP-dependent ACC family (COG2515)
- GcvR: Glycine cleavage system regulator GcvR (COG2716)
- MET17: O-acetylhomoserine/O-acetylserine sulfhydrylase, pyridoxal phosphate-dependent (COG2873)
- AroGA: 3-deoxy-D-arabino-heptulosonate 7-phosphate (DAHP) synthase (COG2876)
- Gdh2: NAD-specific glutamate dehydrogenase (COG2902)
- Kex1: Carboxypeptidase C (cathepsin A) (COG2939)
- AguA: Agmatine/peptidylarginine deiminase (COG2957)
- CysZ: Sulfate transporter CysZ (COG2981)
- HutH: Histidine ammonia-lyase (COG2986)
- HutU: Urocanate hydratase (COG2987)
- AstE: Succinylglutamate desuccinylase (COG2988)
- TnaA: Tryptophanase (COG3033)
- DsdA: D-serine dehydratase (COG3048)
- GlpB: Anaerobic glycerol-3-phosphate dehydrogenase (COG3075)
- PTR2: Dipeptide/tripeptide permease (COG3104)
- AstA: Arginine/ornithine N-succinyltransferase beta subunit (COG3138)
- HppD: 4-hydroxyphenylpyruvate dioxygenase and related hemolysins (COG3185)
- PhhA: Phenylalanine-4-hydroxylase (COG3186)
- DmpA: L-aminopeptidase/D-esterase (COG3191)
- EutH: Ethanolamine transporter EutH, required for ethanolamine utilization at low pH (COG3192)
- AroG2: 3-deoxy-D-arabino-heptulosonate 7-phosphate (DAHP) synthase, class II (COG3200)
- HpaF: 5-carboxymethyl-2-hydroxymuconate isomerase (COG3232)
- PepE: Peptidase E (COG3340)
- FtcD: Formiminotetrahydrofolate cyclodeaminase (COG3404)
- YhfX: Predicted amino acid racemase (COG3457)
- TDO2: Tryptophan 2,3-dioxygenase (vermilion) (COG3483)
- PepC: Aminopeptidase C (COG3579)
- Dsd1: D-serine dehydratase, pyridoxal phosphate-dependent (COG3616)
- SstT: Na+/serine and Na+/threonine symporter SstT (COG3633)
- GluFT: Glutamate formiminotransferase (COG3643)
- CdsB: L-cysteine desulfidase YhaM (COG3681)
- HisZ: ATP phosphoribosyltransferase regulatory subunit HisZ (COG3705)
- AstB: Succinylarginine dihydrolase (COG3724)
- HutG: N-formylglutamate amidohydrolase (COG3741)
- Mal: Methylaspartate ammonia-lyase (COG3799)
- PotA: ABC-type Fe3+/spermidine/putrescine transport systems, ATPase component (COG3842)
- Bna5: Kynureninase (COG3844)
- HutG2: Predicted N-formylglutamate amidohydrolase (COG3931)
- PrdF: Proline racemase/hydroxyproline epimerase (COG3938)
- GlnA3: Glutamine synthetase type III (COG3968)
- AvtA: Alanine-alpha-ketoisovalerate (or valine-pyruvate) aminotransferase (COG3977)
- IlvM: Acetolactate synthase small subunit, contains ACT domain (COG3978)
- SepCysE: Component of tRNA-dependent cysteine biosynthesis SepCysE, DUF2100 family (COG4024)
- Predicted homoserine dehydrogenase, contains C-terminal SAF domain (COG4091)
- Dcg1: Asp/Glu/hydantoin racemase (COG4126)
- ArtM: ABC-type arginine/histidine transport system, permease component (COG4160)
- ArtP: ABC-type arginine transport system, ATPase component (COG4161)
- OppA: ABC-type oligopeptide transport system, periplasmic component (COG4166)
- ProV: ABC-type proline/glycine betaine transport system, ATPase component (COG4175)
- ProW: ABC-type proline/glycine betaine transport system, permease component (COG4176)
- LivM: ABC-type branched-chain amino acid transport system, permease component (COG4177)
- RocB: Citrulline hydrolase RocB (COG4187)
- ArtQ: ABC-type arginine transport system, permease component (COG4215)
- Utr4: Enolase-phosphatase E1 involved in merthionine salvage (COG4229)
- PutA2: Delta 1-pyrroline-5-carboxylate dehydrogenase (COG4230)
- EutC: Ethanolamine ammonia-lyase, small subunit (COG4302)
- EutB: Ethanolamine ammonia-lyase, large subunit (COG4303)
- SoxD: Sarcosine oxidase delta subunit (COG4311)
- YcsI: 5-oxoproline utilization protein PxpI/YcsI, D-glutamate cyclase/UPF0317 family (COG4336)
- MtnX: 2-hydroxy-3-keto-5-methylthiopentenyl-1-phosphate phosphatase (methionine salvage) (COG4359)
- AzlD2: Branched-chain amino acid transport protein (COG4392)
- AroH: Chorismate mutase AroH (COG4401)
- Utp: Urea transporter (COG4413)
- AnsA2: L-asparaginase II (COG4448)
- SoxG: Sarcosine oxidase gamma subunit (COG4583)
- BatB: ABC-type amino acid transport system, permease component (COG4597)
- HisP: ABC-type histidine transport system, ATPase component (COG4598)
- AppF: ABC-type oligopeptide transport system, ATPase component (COG4608)
- PepD: Dipeptidase (COG4690)
- EutQ: Ethanolamine utilization protein EutQ, cupin superfamily (function unknown) (COG4766)
- EutS: Ethanolamine utilization protein EutS, microcompartment shell protein (COG4810)
- EutT: Ethanolamine utilization protein EutT, cobalamin adenosyltransferase (COG4812)
- EutL: Ethanolamine utilization protein EutL, microcompartment shell protein (COG4816)
- EutA: Ethanolamine utilization protein EutA, reactivase of ethanolamine ammonia-lyase (COG4819)
- EutJ: Ethanolamine utilization protein EutJ, possible chaperonin (COG4820)
- MthN: 5-Methylthioribose/5-deoxyribose kinase, methionine salvage pathway (COG4857)
- GlmE: Glutamate mutase epsilon subunit (COG4865)
- EutP: Ethanolamine utilization protein EutP, contains a P-loop NTPase domain (COG4917)
- ArgD: Acetylornithine/succinyldiaminopimelate/putrescine aminotransferase (COG4992)
- RhtA: Threonine/homoserine efflux transporter RhtA, contains EamA domain (COG5006)
- HglS: 2-oxoadipate dioxygenase/decarboxylase HglS/YdcJ family (COG5383)
- ARG2: N-acetylglutamate synthase (arginine biosynthesis) (COG5630)
- SepSecS: O-phosphoseryl-tRNA:selenocysteinyl-tRNA synthase (COG5961)
